SLC35E2B
Organism: Homo sapiens
Identifier: P0CK96
Protein name: Solute carrier family 35 member E2B

Regulation collected from pathway and interaction resources:
1. ETS1 (Protein C-ets-1) regulates transcription of SLC35E2B [JASPAR, PAZAR, DoRothEA confidence C; PMID 20019798]

Intercellular roles and location: intracellular, receptor, transmembrane